# aminoimidazole riboside kinase
KEGG ortholog K23147
EC: 2.7.1.223

Reactions catalysed:
* ATP + 5-Amino-1-(beta-D-ribosyl)imidazole <=> ADP + Aminoimidazole ribotide (R12245)

Functional classification:
* KEGG Orthology (KO) > Not Included in Pathway or Brite > Unclassified: metabolism > Enzymes with EC numbers
* Enzymes > 2. Transferases > 2.7  Transferring phosphorus-containing groups > 2.7.1  Phosphotransferases with an alcohol group as acceptor > 2.7.1.223  aminoimidazole riboside kinase

Cross-references:
* COG: COG0524

References:
* Dougherty M and Downs DM. The stm4066 gene product of Salmonella enterica serovar Typhimurium has aminoimidazole riboside (AIRs) kinase activity and allows AIRs to satisfy the thiamine requirement of pur mutant strains. J Bacteriol 185:332-9 (2003) doi:10.1128/JB.185.1.332-339.2003
